# sigO regulon

Organism: Bacillus subtilis subsp. subtilis str. 168
Source: Abasy Atlas

Activated targets (5):
- yvrJ (BSU33239), hypothetical protein: weak evidence
- yvrL (BSU33250), membrane-bound negative regulator YvrL: weak evidence
- rsoA (BSU33222), sigma-O factor regulatory protein RsoA: weak evidence
- sigO (BSU33230), RNA polymerase sigma factor SigO: weak evidence
- oxdC (BSU33240), oxalate decarboxylase OxdC: weak evidence

Regulator gene: BSU33230, alternative sigma factor
